Pathway figure: Members of the BMPR signaling pathway
Paper: Signaling pathways in osteogenesis and osteoclastogenesis: Lessons from cranial sutures and applications to regenerative medicine. Justin B. Maxhimer, et al. Genes Dis. 2015 Mar;2(1):57-68. PMC4425620, F3
Possible Homo sapiens genes, matched automatically to the figure's text: BMP3, BMP5, BMP7, BMP4, GDF7, GDF1, BMP8A, BMP8B, GNAS, BMP2, BMP6, GDF6, BMP1, GDF2, GDF5, BMP15, GDF3, BMP10, GNAL

Caption: Members of the BMPR signaling pathway. BMPR are heterotetrameric receptors. The type I receptor is a high affinity receptor that directs specificity of BMP binding. The BMP ligand is secreted and binds its cognate receptor in dimeric form.
